SCNN1B (sodium channel, nonvoltage-gated 1, beta)
Signalling relations curated in SPIKE. Organism: Homo sapiens.

Interacts with: WWP2 (IP) [PMID 16713569]; COMMD1 [PMID 14645214]; NEDD4 [PMID 11359767]